Pathway figure: Oral Neutrophil Transcriptome Changes Result in a Pro-Survival Phenotype in Periodontal Diseases
Paper: Oral Neutrophil Transcriptome Changes Result in a Pro-Survival Phenotype in Periodontal Diseases. Flavia S. Lakschevitz, et al. PLoS One. 2013;8(7):e68983. PMC3708893, Figure 5
Possible Homo sapiens genes, matched automatically to the figure's text: FAS, FADD, TRAF2, TRADD, SKI, TBK1, DAXX, BID, DIABLO, HTRA2

Caption: IPA canonical pathway analysis of Death Receptor Signaling Pathway in neutrophils from (A) healthy individuals and (B) chronic periodontitis patients. Red represents up-regulated genes, green are down-regulated genes and white symbols depict neighbouring genes in this analysis.
